# Deleted entry
EC 4.2.1.4
Class: Lyases > Carbon-oxygen lyases > Hydro-lyases

Comment:
- Deleted entry: citrate dehydratase. Now known to be a partial reaction catalysed by EC 4.2.1.3, aconitate hydratase.

History:
- EC 4.2.1.4 created 1961, deleted 2013
